Dipivefrin Predicted Metabolism Pathway (SMP0174756)

Organism: Homo sapiens
Category: Metabolite Pathway / Metabolic

Description:
Metabolites of Dipivefrin are predicted with biotransformer.

Proteins:
Cytochrome P450 3A4 (CYP3A4, P08684); Cytochrome P450 1A2 (CYP1A2, P05177)

Compounds and other labels in the diagram:
Dipivefrin; Liver

References:
PMID 35536252, PMID 11181494, PMID 3460094, PMID 3267210, PMID 2575218, PMID 3755823, PMID 3462722